Pathway figure: Schematic flow-chart of UDP-MurNAc-pentapeptide biosynthesis
Paper: Lipid Requirements for the Enzymatic Activity of MraY Translocases and in Vitro Reconstitution of the Lipid II Synthesis Pathway. Erik Henrich, et al. J Biol Chem. 2016 Jan 29;291(5):2535-2546. PMC4732233, F1
Text mining of the figure suggests these Homo sapiens genes: TRIM54, CAVIN4, DAP, PAEP, C3

Caption: Schematic flow-chart of UDP-MurNAc-pentapeptide biosynthesis. A, the soluble peptidoglycan precursor UDP-MurNAc-pentapeptide is synthesized in the cytoplasm by the sequential action of the six MurA-F enzymes. B, through catalysis by the integral membrane protein MraY this soluble precursor is linked to the membrane carrier molecule C55-P. The resulting lipid I is modified by the membrane-associated protein MurG by addition of the sugar molecule GlcNAc leading to the formation of lipid II.
